N-cinnamoyl-5,6-dehydro-4-hydroxyindolidin-2,7-dione
Homo sapiens, Comparative Toxicogenomics Database, MeSH C582837

N-cinnamoyl-5,6-dehydro-4-hydroxyindolidin-2,7-dione binds to protein:
- ADORA1, ADORA2A, DRD2, DRD3, MAOB, SNCA (PMID 36410467)
